MNXR164762: sphingosine N-acyltransferase

Reaction: an N-acylsphingosine (MNXM1105909) + CoA (MNXM727276) = sphing-4-enine (MNXM1364421) + an acyl-CoA (MNXM729253)
Not balanced or not checked.
Compounds:
- an N-acylsphingosine (MNXM1105909; metacycM:N-Acylsphingosine), C19H36NO3*, charge 0, SMILES [*]C(=O)N[C@@H](CO)[C@H](O)/C=C/CCCCCCCCCCCCC
- CoA (MNXM727276; chebi:57287), C21H32N7O16P3S, charge -4, SMILES CC(C)(COP(=O)([O-])OP(=O)([O-])OC[C@H]1O[C@@H](N2C=NC3=C2N=CN=C3N)[C@H](O)[C@@H]1OP(=O)([O-])[O-])[C@@H](O)C(=O)NCCC(=O)NCCS
- sphing-4-enine (MNXM1364421; chebi:57756), C18H38NO2, charge 1, SMILES CCCCCCCCCCCCC/C=C/[C@@H](O)[C@@H]([NH3+])CO
- an acyl-CoA (MNXM729253; metacycM:ACYL-COA), C22H31N7O17P3S*, charge -4, SMILES [*]C(=O)SCCNC(=O)CCNC(=O)[C@H](O)C(C)(C)COP(=O)([O-])OP(=O)([O-])OC[C@H]1O[C@@H](N2C=NC3=C2N=CN=C3N)[C@H](O)[C@@H]1OP(=O)([O-])[O-]
EC numbers: 2.3.1.24 (sphingosine N-acyltransferase)

The same reaction in each source database:
- MetaCyc RXN-20352: an acyl-CoA + sphingosine => an N-acylsphingosine + coenzyme A + H+
